Caption: The chemical changes during the mechanism of Pks13 are schematized for just one side of the two-fold symmetric Pks13 for clarity, and incorporating the two structures (ACP1a, ACP1b) we determined. The steps may occur in trans between alternate sides as suggested by the relative proximities of the ACPs and the active sites of KS, and AT of the contralateral protomer. Only the ACP1a, ACP1b, KS, AT domains are cartooned to describe this initial part of the reaction up to the structure we determined (third panel). The left panel shows an early stage of the catalytic cycle in which the R2 fatty acid substrate chain of length (CH2)24–26 is attached to the AT domain as seen in the structure (. The Ppant arm depicted as a wavy line ending in a sulfhydryl and seen on ACP1a (yellow, left panel) links to the adenylated meromycolyl substrate (R1 (CH2)48–62) from FadD32. ACP1 delivers the attached meromycolyl substrate to the KS active site C267 through trans thioesterification as seen in the structure (right hand panel). This is the stable state reflected in the structure with native substrates bound. In the subsequent steps (not shown, schematized in ) the carboxy-acyl substrate R2 is transferred to ACP2. Decarboxylative Claisen condensation proceeds between R1 and R2 where the enolate generated by decarboxylation attacks the meromycolyl thioester bound to the KS producing an α-alkyl β-ketothioester. Finally, the TE domain passes the condensed α-alkyl β-ketothioester product to trehalose and is released from Pks13. The product is subsequently reduced by CmrA to form trehalose monomycolate (TMM). TMM is subsequently transported across the plasma membrane by the transporter MmpL313.
Paper: Structure and dynamics of the essential endogenous mycobacterial polyketide synthase Pks13. Sun Kyung Kim, et al. bioRxiv. 2023 Jan 28:2023.01.27.525930. PMC9900942, F5
Pathway figure: Proposed pathway to the structures determined for substrates bound Pks13
